Organism: Homo sapiens
Source: DisGeNet, disease

Members (47):
1. B9D1, BOC, C2CD3, CC2D2A, CD3E, CDON, CTNNA1, DISP1, DMD, DYRK2, ELP4, FOXF1, GLI1, GLI2, GLI3, GLIS2, HHAT, HHIP, HIPK1, HIPK2, IFT172, IFT52, IFT88, IHH, KIF3A, KIT, NDST1, NME7, NPC1, PDGFRA, PTCH1, PTCH2, RAB23, RB1, RPL24, SALL3, SDHA, SDHB, SDHC, SMO, STK36, SUFU, TGFBR2, TMEM17, TMEM231, TULP3, ZBTB11

Category: Gastrointestinal Stromal Sarcoma